Organism: Mus musculus
Source: PhosphoSitePlus regulatory sites

Modified sites with a known effect (3):
- Y18 phosphorylation: DIERKPEyLQPEKCA | function: enzymatic activity, induced | process: cytoskeletal reorganization | note: neurite outgrowth; palmitoylation | PMID 27247265
- Y295 phosphorylation: DQGKADPyQYVV___ | function: enzymatic activity, inhibited | process: cytoskeletal reorganization | note: neurite outgrowth; palmitoylation | PMID 27247265
- Y297 phosphorylation: GKADPYQyVV_____ | function: enzymatic activity, inhibited | process: cytoskeletal reorganization | note: neurite outgrowth; palmitoylation | PMID 27247265

Protein: Zdhhc3 (zinc finger, DHHC domain containing 3)
Protein type: EC 2.3.1.225; Membrane protein, integral; Membrane protein, multi-pass; PALMITOYLTRANSFERASE; Palmitoyltransferase; Transferase
UniProt: Q8R173
